Drug-pathway-target-disease network diagrams for olanzapine effects on bipolar depression (A) and mania (B)
Dual-target mechanisms of olanzapine in bipolar disorder: a network pharmacology and molecular docking study revealing phase-specific regulation of longevity and PI3K-Akt pathways. Kai Jiang, et al. BMC Psychiatry. 2026;26(NA). PMC12801447, F5

Drug-pathway-target-disease network diagrams for olanzapine effects on bipolar depression (A) and mania (B). The orange inverted triangles represent the drug and disease. The green diamonds represent the pathways affected by olanzapine in the treatment of bipolar disorder. The blue circles represent the targets of olanzapine in the treatment of bipolar disorder. The red circles represent core targets

Candidate Homo sapiens genes, from OCR of the figure and alias matching: BDNF, IL1A, TNF, IL6, LEP, GSK3B, PRKACA, CTNNB1, PPARG, ESR1, IL10, IGF1, INS, NGF, MTOR, NTRK1, EGFR
